Relations of Homo sapiens SLC25A10 in Recon X, through Pathway Commons
Pathway Commons derived these pairs by rule from the database's reactions. Any PMIDs belong to those reactions, and may not test the pair.

SLC25A10 catalyses a step that follows the step catalysed by ABCD1 [PMID 4441366, 14598172]; ADSL [PMID 1302001, 2004782, 3587497, 4441366, 14598172]; AKR1C4 [PMID 1119805, 2383427, 4441366, 14598172]; ASL [PMID 3463959, 3587497, 4441366, 11747432, 12408190, 14598172]; BBOX1 [PMID 9753662, 14598172]; ENTPD1 [PMID 4441366, 12763039, 14598172, 16475804, 17459792]; ENTPD3 [PMID 4441366, 12763039, 14598172, 16475804, 17459792]; ENTPD8 [PMID 4441366, 12763039, 14598172, 16475804, 17459792]; FAH [PMID 3587497, 4441366, 14598172]; FASN [PMID 3587497, 4424886, 4441366, 5099217, 8329439, 10585886 and 3 more]; FDFT1 [PMID 656447, 3190233, 7616245, 7814412, 14598172]; FH [PMID 3587497, 4441366, 8200987, 10585886, 14598172, 16774737 and 6 more]; LDHA [PMID 4066712, 7814412, 14598172]; LDHAL6B [PMID 4066712, 7814412, 14598172]; LDHB [PMID 4066712, 7814412, 14598172]; MDH1 [PMID 2775751, 3052244, 4441366, 9933076, 10585886, 14598172 and 5 more]; MDH1B [PMID 4441366, 9933076, 14598172, 15565635]; MDH2 [PMID 4441366, 9933076, 14598172, 15565635]; OXCT1 [PMID 10964512, 11756565, 14598172]; OXCT2 [PMID 10964512, 11756565, 14598172]; PLOD1 [PMID 14598172]; PLOD3 [PMID 14598172]; PRDX6 [PMID 4441366, 11013238, 14598172]; SDHA [PMID 3587497, 4441366, 6945861, 14598172]; SDHB [PMID 3587497, 4441366, 6945861, 14598172].
SLC25A10 catalyses a step that follows the step catalysed by SDHC [PMID 3587497, 4441366, 6945861, 14598172]; SDHD [PMID 3587497, 4441366, 6945861, 14598172]; SLC13A1 [PMID 4441366, 10811962, 11161786, 14598172]; SLC13A2 [PMID 8946005, 8967342, 14598172]; SLC13A4 [PMID 4441366, 10535998, 14598172, 15607730]; SLC25A11 [PMID 4441366, 4687397, 8597574, 10585886, 14598172, 16920706 and 3 more]; SLC26A1 [PMID 4441366, 12759755, 14598172]; SLC26A11 [PMID 4441366, 12759755, 14598172]; SLC26A2 [PMID 4441366, 12759755, 14598172]; SLC26A3 [PMID 4441366, 12759755, 14598172]; SLC26A7 [PMID 4441366, 12759755, 14598172]; SLC26A9 [PMID 4441366, 12759755, 14598172]; STS [PMID 1606923, 2668275, 2969800, 4441366, 6957717, 10049998 and 2 more]; SUCLA2 [PMID 9765291, 14598172]; SUCLG1 [PMID 9765291, 14598172]; SUCLG2 [PMID 9765291, 14598172]; SUOX [PMID 4441366, 10585886, 14598172, 14729666, 16475804, 17459792]; TMLHE [PMID 627563, 11431483, 11802770, 14598172]; TST [PMID 1953758, 4441366, 9070219, 14598172]; UROD [PMID 4424886, 4441366, 5099217, 8329439, 10585886, 14598172].
SLC25A10 catalyses a step that precedes the step catalysed by ABCD1 [PMID 4441366, 14598172]; ASL [PMID 3463959, 3587497, 4441366, 11747432, 12408190, 14598172]; ENTPD1 [PMID 4441366, 12763039, 14598172, 16475804, 17459792]; ENTPD3 [PMID 4441366, 12763039, 14598172, 16475804, 17459792]; ENTPD8 [PMID 4441366, 12763039, 14598172, 16475804, 17459792]; FASN [PMID 3587497, 4424886, 4441366, 5099217, 8329439, 10585886 and 3 more]; FDFT1 [PMID 656447, 3190233, 7616245, 7814412, 14598172]; FH [PMID 3587497, 4441366, 14598172, 16774737, 17111171, 17111172]; LDHA [PMID 4066712, 7814412, 14598172]; LDHAL6B [PMID 4066712, 7814412, 14598172]; LDHB [PMID 4066712, 7814412, 14598172]; MDH1 [PMID 4441366, 9933076, 14598172, 15565635]; MDH1B [PMID 4441366, 9933076, 14598172, 15565635]; MDH2 [PMID 4441366, 9792106, 9933076, 10585886, 14598172, 15565635 and 4 more]; ME1 [PMID 1935931, 1993674, 4441366, 7757881, 10585886, 14596586 and 5 more]; ME2 [PMID 1993674, 4441366, 7757881, 10585886, 12121650, 12962632 and 5 more]; ME3 [PMID 1993674, 4441366, 7818469, 10585886, 14596586, 14598172 and 4 more]; OXCT1 [PMID 10964512, 11756565, 14598172]; OXCT2 [PMID 10964512, 11756565, 14598172]; PAPSS1 [PMID 4441366, 9576487, 9668121, 9771708, 10585886, 11931637 and 2 more]; PAPSS2 [PMID 4441366, 9576487, 9668121, 9714015, 9771708, 10585886 and 4 more]; PRDX6 [PMID 4441366, 11013238, 14598172]; SDHA [PMID 3587497, 4441366, 6945861, 14598172]; SDHB [PMID 3587497, 4441366, 6945861, 14598172]; SDHC [PMID 3587497, 4441366, 6945861, 14598172].
SLC25A10 catalyses a step that precedes the step catalysed by SDHD [PMID 3587497, 4441366, 6945861, 14598172]; SLC13A1 [PMID 4441366, 10811962, 11161786, 14598172]; SLC13A2 [PMID 8946005, 8967342, 14598172]; SLC13A4 [PMID 4441366, 10535998, 14598172, 15607730]; SLC25A11 [PMID 4441366, 4687397, 8597574, 10585886, 14598172, 16920706 and 3 more]; STS [PMID 1606923, 2969800, 4441366, 10049998, 11886493, 14598172]; SUCLA2 [PMID 9765291, 14598172]; SUCLG1 [PMID 9765291, 14598172]; SUCLG2 [PMID 9765291, 14598172]; SUOX [PMID 4441366, 14598172, 14729666]; TST [PMID 1953758, 4441366, 9070219, 14598172]; UROD [PMID 4424886, 4441366, 5099217, 8329439, 10585886, 14598172].
SLC25A10 controls transport of the chemical (S)-malate(2-) [PMID 4441366, 10585886, 14598172, 29211846]; fumarate(2-) [PMID 3587497, 4441366, 14598172]; hydrogensulfite [PMID 4441366, 14598172]; succinate(2-) [PMID 14598172]; sulfate [PMID 4441366, 10585886, 14598172]; thiosulfate(2-) [PMID 4441366, 14598172].